Metabolic pathway map of potential biomarkers
Integrated metabolomic profiling for analysis of antilipidemic effects of Polygonatum kingianum extract on dyslipidemia in rats. Xing-Xin Yang, et al. World J Gastroenterol. 2018 Dec 28;24(48):5505-5524. PMC6319135, Figure 10

Metabolic pathway map of potential biomarkers. The red and blue font represents potential biomarkers that were up- and down-regulated by Polygonatum kingianum treatment, respectively. The blue, black and green box represents amino acid, sugar and lipid metabolism, respectively. A: Phenylalanine, tyrosine and tryptophan biosynthesis, and phenylalanine and tyrosine metabolism; B: Tryptophan metabolism; C: Valine, leucine and isoleucine biosynthesis; D: Starch and sucrose metabolism; E: Glycerophospholipid metabolism; F: Arachidonic acid metabolism; G: Linoleic acid metabolism; H: Nicotinate and nicotinamide metabolism; and I: Sphingolipid metabolism. TCA: Tricarboxylic acid.
